Relations of Homo sapiens MIR1295A in Comparative Toxicogenomics Database, through Pathway Commons

MIR1295A is affected by benzo[a]pyrene [PMID 27901495].